Ephrin type-B receptor 1 (gene EPHB1, UniProt P54762, HMDBP01186, locus 3q21-q23); also called EK6, ELK, EPH-like kinase 6, NET, Tyrosine-protein kinase receptor EPH-2, hEK6

Organism: Homo sapiens
Type: enzyme
EC: 2.7.10.1
Location: Membrane; Single-pass type I membrane protein
General function: Involved in ephrin receptor activity
Specific function: Receptor for members of the ephrin-B family. Binds to ephrin-B1, -B2 and -B3. May be involved in cell-cell interactions in the nervous system
Domains: SAM_1 (PF00536), Pkinase_Tyr (PF07714), Ephrin_lbd (PF01404), fn3 (PF00041)

Associated metabolites:
Adenosine triphosphate; ADP

Gene Ontology:
Component: membrane; membrane part; intrinsic to membrane; integral to membrane; cell part; integral to plasma membrane
Function: transmembrane receptor protein tyrosine kinase activity; protein kinase activity; protein tyrosine kinase activity; catalytic activity; binding; transferase activity; transferase activity, transferring phosphorus-containing groups; kinase activity; nucleoside binding; purine nucleoside binding; adenyl nucleotide binding; adenyl ribonucleotide binding; atp binding; protein binding; ephrin receptor activity
Process: transmembrane receptor protein tyrosine kinase signaling pathway; enzyme linked receptor protein signaling pathway; protein amino acid phosphorylation; phosphorylation; cell surface receptor linked signaling pathway; signaling pathway; signaling; phosphate metabolic process; phosphorus metabolic process; cellular metabolic process; metabolic process

References:
PMID 14702039, PMID 15489334, PMID 18187866, PMID 15340161, PMID 16641997, PMID 17344846, PMID 8666391, PMID 8798570, PMID 11713248